Target: hsa-miR-146;hsa-miR-146a
Organism: Homo sapiens
Identifier: MIMAT0000449

Regulation collected from pathway and interaction resources:
- NFKB1 (Nuclear factor NF-kappa-B p105 subunit) induces transcription of hsa-miR-146;hsa-miR-146a [TransmiR; PMID 19021527, 20061417, 22927641, 24107356, 24985472]
- RELA (Transcription factor p65) induces transcription of hsa-miR-146;hsa-miR-146a [TransmiR; PMID 25623956, 25757558, 26224317, 26718614]
- BRCA1 (Breast cancer type 1 susceptibility protein) induces transcription of hsa-miR-146;hsa-miR-146a [TransmiR; PMID 19190326, 22936386, 25417703]
- SPI1 (Transcription factor PU.1) induces transcription of hsa-miR-146;hsa-miR-146a [TransmiR; PMID 20375304, 21730352, 28399410]
- HIF1A (Hypoxia-inducible factor 1-alpha) induces transcription of hsa-miR-146;hsa-miR-146a [TransmiR; PMID 26045293, 27783707]
- MYC (Myc proto-oncogene protein) activates (majority of sources) or inhibits hsa-miR-146;hsa-miR-146a [TransmiR; PMID 18066065, 24550252]
- ZBTB16 (Zinc finger and BTB domain-containing protein 16) represses transcription of hsa-miR-146;hsa-miR-146a [TransmiR; PMID 18568019, 25705792]
- BRD4 (Bromodomain-containing protein 4) induces transcription of hsa-miR-146;hsa-miR-146a [TransmiR; PMID 26855180]
- CTNNB1 (Catenin beta-1) induces transcription of hsa-miR-146;hsa-miR-146a [TransmiR; PMID 24561623]
- EED (Polycomb protein EED) represses transcription of hsa-miR-146;hsa-miR-146a [TransmiR; PMID 24699235]
- EGR3 (Early growth response protein 3) induces transcription of hsa-miR-146;hsa-miR-146a [TransmiR; PMID 23733368]
- EPAS1 (Endothelial PAS domain-containing protein 1) induces transcription of hsa-miR-146;hsa-miR-146a [TransmiR; PMID 26045293]
- ETS1 (Protein C-ets-1) induces transcription of hsa-miR-146;hsa-miR-146a [TransmiR; PMID 21738483]
- EZH2 (Histone-lysine N-methyltransferase EZH2) represses transcription of hsa-miR-146;hsa-miR-146a [TransmiR; PMID 24699235]
- FOXP3 (Forkhead box protein P3) induces transcription of hsa-miR-146;hsa-miR-146a [TransmiR; PMID 25712342]
- HDAC1 (Histone deacetylase 1) represses transcription of hsa-miR-146;hsa-miR-146a [TransmiR; PMID 26224317]
- HOXD10 (Homeobox protein Hox-D10) represses transcription of hsa-miR-146;hsa-miR-146a [TransmiR; PMID 25010866]
- IL1B (Interleukin-1 beta) induces transcription of hsa-miR-146;hsa-miR-146a [TransmiR; PMID 19333945]
- JUN (Transcription factor Jun) induces transcription of hsa-miR-146;hsa-miR-146a [TransmiR; PMID 26718614]
- KMT2A (Histone-lysine N-methyltransferase 2A) induces transcription of hsa-miR-146;hsa-miR-146a [TransmiR; PMID 24699235]
- MITF (Microphthalmia-associated transcription factor) regulates transcription of hsa-miR-146;hsa-miR-146a [TransmiR; PMID 19056895]
- NFE2L2 (Nuclear factor erythroid 2-related factor 2) induces transcription of hsa-miR-146;hsa-miR-146a [TransmiR; PMID 25623956]
- RBBP5 (Retinoblastoma-binding protein 5) induces transcription of hsa-miR-146;hsa-miR-146a [TransmiR; PMID 24699235]
- STAT3 (Signal transducer and activator of transcription 3) induces transcription of hsa-miR-146;hsa-miR-146a [TransmiR; PMID 25607648]
- TCF4 (Transcription factor 4) induces transcription of hsa-miR-146;hsa-miR-146a [TransmiR; PMID 24561623]
- TGFB1 (Transforming growth factor beta-1 proprotein) induces transcription of hsa-miR-146;hsa-miR-146a [TransmiR; PMID 20375304]
- TLR2 (Toll-like receptor 2) induces transcription of hsa-miR-146;hsa-miR-146a [TransmiR; PMID 20375304]
- TNFSF12 (Tumor necrosis factor ligand superfamily member 12) induces transcription of hsa-miR-146;hsa-miR-146a [TransmiR; PMID 20098732]
- TP53 (Cellular tumor antigen p53) represses transcription of hsa-miR-146;hsa-miR-146a [TransmiR; PMID 25757558]